Organism: Escherichia coli APEC O1
EC: 2.7.1.71
Specific function: Catalyzes the specific phosphorylation of the 3-hydroxyl group of shikimic acid using ATP as a cosubstrate.
Domains: SKI (PF01202)

Associated metabolites:
D-Erythrose

Pathways:
Biosynthesis of amino acids (map01230); Biosynthesis of secondary metabolites (map01110); chorismate biosynthesis; Phenylalanine, tyrosine and tryptophan biosynthesis (map00400)

Gene Ontology:
Biological process: cellular amino acid biosynthetic process; aromatic amino acid family biosynthetic process; chorismate biosynthetic process
Cellular component: cytoplasm
Molecular function: magnesium ion binding; ATP binding; shikimate kinase activity

References:
PMID 17293413

Protein: Shikimate kinase 2 (gene AROL, UniProt A1A860, HMDBP12968); also called SK 2